DNA damage recognition in global genomic repair

Organism: Gallus gallus
Source: Reactome R-GGA-353248; GO: nucleotide-excision repair, DNA damage recognition (GO:0000715)

Parent pathway: Nucleotide Excision Repair

Several subunits of the NER multiprotein repair machinery are required for the recognition of damage in DNA.

Steps, following the curated links (steps without a link are placed after those that make their inputs):

Step 1. XP-C binds to RAD23B forming a heterodimer
The evidence for chicken genes, XP-C (Xeroderma pigmentosum group C-complementing protein) and RAD23B (UV excision repair protein RAD23 homolog B) is only at the transcriptional level. The predicted proteins share 50% homology with corresponding human proteins. The association of XP-C, RAD23B and the subsequent binding of the complex to damaged DNA sites where inferred from corresponding human reaction. However, evidence from studies using chicken cells suggest subsequent recruitments of repair proteins at the damaged DNA sites indicating an existence of Global Genomic Nucleotide Excision Repair in place.
RAD23B (Unknown) + XPC (Unknown) → XP-C-RAD23B heterodimer
Compartment: nucleoplasm
Where:
  XP-C-RAD23B heterodimer = complex of RAD23B (Unknown), XPC (Unknown)
Leads to: step 2

Step 2. XP-C-RAD23B heterodimer binds to damaged DNA site with lesion
The evidence for chicken genes, XP-C (Xeroderma pigmentosum group C-complementing protein) and RAD23B (UV excision repair protein RAD23 homolog B) is only at the transcriptional level. The predicted proteins share 50% homology with corresponding human proteins. The association of XP-C, RAD23B and the subsequent binding of the complex to damaged DNA sites where inferred from corresponding human reaction. However, evidence from studies using chicken cells suggest subsequent recruitments of repair proteins at the damaged DNA sites indicating an existence of Global Genomic Nucleotide Excision Repair in place.
damaged DNA substrate + XP-C-RAD23B heterodimer → XP-C-RAD23B complex to damaged DNA site
Compartment: nucleoplasm
Where:
  XP-C-RAD23B complex to damaged DNA site = complex of damaged DNA substrate, XP-C-RAD23B heterodimer

Step 3. Nuclear focus formation by interaction of chSNM1A with PIAS1 upon DNA lesion
Chicken SNM1A (DNA cross-link repair 1A protein) is not epistatic with XRCC3 (HR), RAD18 (TLS), or FANCC (FA). Such data indicate that chicken SNM1A (and yeast SNM1) acts in a DNA interstrand cross-link (ICL) repair pathway, which is distinct from the HR, TLS, and FA pathways. SNM1A function depends on the integrity of the SNM1 domain that interacts with PIAS1 (protein inhibitor of activated STAT, 1). The interaction probably mediates SNM1A storage in nuclear foci, which might be crucial for proper mobilization to DNA damage sites.
chSNM1A, DNA cross-link repair 1A protein (DCLRE1A) + PIAS1, protein inhibitor of activated STAT, 1 → chSNM1A-PIAS1 complex
Compartment: nucleoplasm
Where:
  chSNM1A-PIAS1 complex = complex of chSNM1A, DNA cross-link repair 1A protein (DCLRE1A), PIAS1, protein inhibitor of activated STAT, 1
References, PMID: 15572677

Members (3): DCLRE1A, PIAS1, Unknown